The Phage Shock Protein (Psp) Family (TC 9.B.100)

Transporter Classification Database family. Class 9: Incompletely Characterized Transport Systems; subclass 9.B: Putative transport proteins. 1 transport systems.

9.B.100.1.1  Phage shock protein, PspA (induced by extracytoplasmic stress; promotes Salmonella virulence, possibly by maintaining the proton motive force (pmt)).
Example: PspA of Salmonella enterica (E8XKQ3) [Bacteria]
Substrates: hydron
Protein: E8XKQ3 - Phage shock protein PspA - Salmonella enterica subsp. enterica serovar Typhimurium str. 4/74